EC 2.4.1.16: chitin synthase (BRENDA) (part 7 of 9)

Source tissue (continued):
- egg (synthesis of chitin continues to take place in nematode eggs within the egg sac in the parasitic nematode. The removal of the activity affects egg development); Meloidogyne artiellia [Fanelli 2005]
- eggshell; Meloidogyne artiellia [Fanelli 2005]
- embryo (early embryos contain large amounts of Bm-chs-1 transcripts, later stage embryos within the maternal uterus show little or no Bm-chs-1 transcripts); Brugia malayi [Harris 2000]
- epidermal cell (underlying the procuticle); Lucilia sp. [Rosa 2000]
- epidermis (CHS-A gene is exclusively expressed in the epidermis and related ectodermal cells such as tracheal cells); Manduca sexta, Tribolium castaneum [Merzendorfer 2006]
- epidermis (gene BmChsA is an epidermis-specific expressed gene during the molting stage, BmChsA gene in the epidermis of the head); Bombyx mori [Zhuo 2014b]
- epidermis (presence of alternative exons CHSA-2a and CHSA-2b. Transcripts of both exons are preferentially expressed in epidermis. During growth and development of Ostrinia furnacalis, CHSA-2a is mainly expressed during larval-larval molting and larval-pupal transformation, as well as in newly-laid eggs, while CHSA-2b is expressed only during the larval-larval molting); Ostrinia furnacalis [Qu 2011]
- epidermis (very low expression level); Ostrinia furnacalis [Qu 2012]
- fat body; Sogatella furcifera [Wang 2019]
- fat body (high expression); Sogatella furcifera [Wang 2019]
- fat body (lower expression); Mythimna separata [Zhai 2017]
- fruit body; Lentinula edodes, Pleurotus ostreatus [Nishihara 2007a, Nishihara 2007b]
- fruit body (chsB is ubiquitously expressed throughout the fungal body and quite indenpendently of the change in status of the cell); Aspergillus nidulans [Lee 2004]
- germ tube (isoform IIIa is restricted to fungal infection structures growing on the surface of the plant, such as germ tubes and, predominantly, appressoria and may be involved in cell wall construction during germ tube and, particularly, appressoria development); Puccinia graminis f. sp. tritici [Broeker 2011]
- germ tube (tips of germ tube); Aspergillus nidulans [Fukuda 2009]
- gut; Tribolium castaneum, Tribolium confusum, Tribolium brevicornis, Tenebrio molitor, Galleria mellonella [Cohen 1980]
- gut (expression of CHS-B gene is restricted to gut epithelial cells that produce chitin in the formation of the peritrophic matrix); Manduca sexta, Tribolium castaneum [Merzendorfer 2006]
- gut (lowest expression); Sogatella furcifera [Wang 2019]
- gut (predominant expression); Sogatella furcifera [Wang 2019]
- haustorium (isoform IIIb appears to be involved exclusively in cell wall construction during haustorium development); Puccinia graminis f. sp. tritici [Broeker 2011]
- head; Sogatella furcifera [Wang 2019]
- head (BmChsA gene in the epidermis of the head); Bombyx mori [Zhuo 2014b]
- head (lowest expression); Sogatella furcifera [Wang 2019]
- huelle cell (strong expression); Aspergillus nidulans [Lee 2005]
- hypha; Neurospora crassa, Agaricus bisporus, Choanephora cucurbitarum, Phascolomyces articulosus, Candida albicans [Selitrennikoff 1984, Haenseler 1983, Manocha 1985, Mio 1996, Lenardon 2007]
- hypha (CHS2 is localized at the septum of yeast-like cells and hyphae); Ustilago maydis [Weber 2006]
- hypha (CHS3 is localized at the septum of yeast-like cells and hyphae); Ustilago maydis [Weber 2006]
- hypha (CHS4 is localized at the septum of yeast-like cells and hyphae); Ustilago maydis [Weber 2006]
- hypha (CHS5 is localized at the septum of yeast-like cells and hyphae); Ustilago maydis [Weber 2006]
- hypha (CHS6 is localized at the septum of yeast-like cells and hyphae); Ustilago maydis [Weber 2006]
- hypha (CHS7 is localized at the septum of yeast-like cells and hyphae); Ustilago maydis [Weber 2006]
- hypha (ChsA is localized in the plasma membrane of growing apices of hyphal branches, conidiophores, and falcate and oval conidia); Colletotrichum graminicola [Amnuaykanjanasin 2006]
- hypha (ChsC, but not of ChsA, is observed at hyphal tips); Aspergillus nidulans [Ichinomiya 2005]
- hypha (CsmA is concentrated at hyphal tips and forming septa); Aspergillus nidulans [Takeshita 2006]
- hypha (CsmB is concentrated at hyphal tips and forming septa); Aspergillus nidulans [Takeshita 2006]
- hypha (hyphal apex, septa, and Spitzenkoerper); Neurospora crassa [Riquelme 2007]
- hypha (hyphal tip); Saprolegnia monoica [Guerriero 2010]
- hypha (hyphal-specific chitin synthase gene CHS2); Candida albicans [Gow 1994]
- hypha (localization to hyphal tips and forming septa during hyphal growth); Aspergillus nidulans [Fukuda 2009]
- hypha (vegetative); Colletotrichum graminicola, Lentinula edodes [Werner 2007, Nishihara 2007a]
- hyphal tip (CHS5 is localized at the growing bud and hyphal tips, indicating that they participate in tip growth); Ustilago maydis [Weber 2006]
- hyphal tip (CHS6 is localized at the growing bud and hyphal tips, indicating that they participate in tip growth); Ustilago maydis [Weber 2006]
- hyphal tip (CHS7 is localized at the growing bud and hyphal tips, indicating that they participate in tip growth); Ustilago maydis [Weber 2006]
- infected cell (the chitin synthase gene from chlorovirus CVK2 is expressed 10 min postinfection in Chlorella cells); Chlorovirus CVK2 [Kawasaki 2002]
- integument; Sogatella furcifera [Wang 2019]
- integument (BmChsA is an integument-specific expressed gene); Bombyx mori [Zhuo 2014b]
- integument (CHS is localized in the underlying epidermal cells of the integument and tracheal cells); Spodoptera exigua [Chen 2007]
- integument (activity decreases in starved larva or larva about to pupa); Trichoplusia ni [Cohen 1982]
- integument (high expression); Mythimna separata [Zhai 2017]
- integument (lower enzyme level); Bombyx mori [Zhuo 2014a]
- integument (predominant expression); Sogatella furcifera [Wang 2019]
- larva; Trichoplusia ni, Tribolium castaneum, Manduca sexta, Bombyx mori, Mythimna separata [Cohen 1982, Cohen 1980, Zimoch 2005, Zhuo 2014a, Zhai 2017]
- larva (distribution of CTLP1 and CHS2 in cryosections of the anterior midgut from fifth instar larvae, overview); Manduca sexta [Broehan 2007]
- larva (gene BmChsA is an epidermis-specific expressed gene during the molting stage); Bombyx mori [Zhuo 2014b]
- larva (maximally active after 72 h of larval growth); Artemia salina [Horst 1981]
- malpighian tubule (lower expression); Mythimna separata [Zhai 2017]
- metula (enzyme predominantly localizes at polarized growth sites and between vesicles and metulae, between metulae and phialides, and between phalides and conidia in asexual development); Aspergillus nidulans [Fukuda 2009]
- midgut; Bombyx mori [Zhuo 2014a]
- midgut (chitin is synthesized by columnar cells); Manduca sexta [Broehan 2007]
- midgut (chitin synthase is expressed in brush border of columnar cells); Manduca sexta [Merzendorfer 2006]
- midgut (larval, columnar cell of); Manduca sexta [Zimoch 2002]
- midgut (larval, expression of MsCHS1 and MsCHS2. MsCHS1 appeared to be inversely regulated because its mRNA is detectable only during the molt at the time when tracheal growth occurs at the basal site of the midgut); Manduca sexta [Zimoch 2005]
- midgut (located at the apical tips of the brush border microvilli); Manduca sexta [Maue 2009]
- midgut (lower expression); Mythimna separata [Zhai 2017]
- midgut (mainly expressed in midgut); Ostrinia furnacalis [Qu 2012]
- midgut (specific expression of chitin synthase B, constitutively in the midgut from the 3rd instar larval stage to prepupae reaching highest expression on the first day of the fifth instar larval stage, overview); Spodoptera exigua [Kumar 2008]
- mycelium; Athelia rolfsii, Agaricus bisporus, Coprinopsis cinerea, Neocallimastix frontalis, Absidia glauca, Aspergillus flavus, Mortierella pusilla, Mortierella candelabrum, Phycomyces blakesleeanus, Ustilago maydis, Botrytis cinerea, Penicillium digitatum, Neurospora crassa, Phytophthora sojae, Phytophthora capsici, Aspergillus fumigatus, Fusarium graminearum [Cohen 1986, Haenseler 1983, Pfefferle 1990, Gay 1989, Machida 1993, Moore 1976, Adjimani 1985, Nung Jan 1974, Ruiz-Herrera 2006, Cui 2013, Gandia 2014, Fajardo-Somera 2015, Cheng 2019, Thammahong 2017, Liu 2016]
- mycelium (chsC is moderately expressed in young vegetative mycelia, weak expression of chsC in old vegetative mycelium); Aspergillus nidulans [Lee 2004]
- mycelium (the transcriptional level of gene Pochs1 in mycelia increases significantly by the temperature-downshift treatment, which is one of the important factors for inducing the onset of fruit-body formation); Pleurotus ostreatus [Nishihara 2007b]
- mycelium (vegetative, moderate expression); Aspergillus nidulans [Lee 2005]
- oocyte; Brugia malayi [Harris 2000]
- ovary; Sogatella furcifera [Wang 2019]
- ovary (high expression); Mythimna separata [Zhai 2017]
- phialide (enzyme predominantly localizes at polarized growth sites and between vesicles and metulae, between metulae and phialides, and between phalides and conidia in asexual development); Aspergillus nidulans [Fukuda 2009]
- pupa; Stomoxys calcitrans, Bombyx mori [Mayer 1980, Xu 2017]
- pupa (both two CHS genes, AgCHS1 and AgCHS2, are highly expressed in the pupal stage); Anopheles gambiae [Zhang 2013]
- sporangiospore; Phycomyces blakesleeanus [Nung Jan 1974]
- sporangium; Phytophthora sojae, Phytophthora capsici [Cheng 2019]
- stipe; Coprinopsis cinerea [Gooday 1975, De Rousett-Hall 1975]
- trachea (CHS-A gene is exclusively expressed in the epidermis and related ectodermal cells such as tracheal cells); Manduca sexta, Tribolium castaneum [Merzendorfer 2006]
- trachea (class A CHS is localized in the trachea and the underlying epidermal cells of the tracheal cells); Spodoptera exigua [Chen 2007]
- trachea (high expression); Mythimna separata [Zhai 2017]
- trachea (of midgut, MsCHS1); Manduca sexta [Zimoch 2005]
- trachea (tracheal cell of midgut); Manduca sexta [Zimoch 2002]
- wing; Hyalophora cecropia [Cohen 1982]
- yeast form; Candida albicans [Mio 1996]
- zoospore; Phytophthora sojae [Cheng 2019]
- zoospore (highest expression); Phytophthora capsici [Cheng 2019]

Post-translational modification:
- glycoprotein; Absidia glauca [Machida 1993]
- glycoprotein (purified chitin synthase complex can be stained with Calcofluor White suggesting that it is either glycosylated, or still associated with chitin fibrils); Manduca sexta [Maue 2009]
- phosphoprotein (phosphorylation site mapping, Chs2 contains twelve phosphorylation sites, all in the N-terminal domain, phosphorylation of the N-terminal domain is important for Chs2 stability, these sites might play an important role in the cell cycle-dependent degradation of the enzyme, and thus in cell division); Saccharomyces cerevisiae [Martinez-Rucobo 2009]
- proteolytic modification; Phascolomyces articulosus, Aspergillus nidulans, Candida albicans [Manocha 1985, Valdivieso 1999]
- proteolytic modification (activated by acid proteases, slightly activated by trypsin, inhibited by neutral proteases); Choanephora cucurbitarum [Manocha 1985]
- proteolytic modification (activated by all proteases); Choanephora cucurbitarum [Manocha 1985]
- proteolytic modification (activated by trypsin); Aspergillus nidulans [Tatsuno 1997]
- proteolytic modification (activity can be increased 6fold by digestion of the enzyme preparation with trypsin); Aspergillus nidulans [Ryder 1977]
- proteolytic modification (activity increases up to 20times by digestion with trypsin); Absidia glauca [Machida 1993]
- proteolytic modification (affinity-purified enzyme requires protease treatment to give rise to enzyme activity); Exophiala dermatitidis [Abramczyk 2009b]
- proteolytic modification (chitin synthase 2 activity is independent of the N-terminal 193 amino acid truncation, because partially purified full length enzyme also exhibits the activity without trypsin treatment in the presence of appropriate cations); Saccharomyces cerevisiae [Uchida 1996]
- proteolytic modification (chitin synthetase 2 is not activated by proteolysis); Saccharomyces cerevisiae [Orlean 1987]
- proteolytic modification (chitin synthetase I exists as zymogen and is only measurable after trypsin treatment); Saccharomyces cerevisiae [Orlean 1987]
- proteolytic modification (chitin synthetase zymogen is activated by proteinase B); Saccharomyces cerevisiae [Ulane 1976]
- proteolytic modification (enzyme exists as a zymogen); Saccharomyces cerevisiae [Duran 1978]
- proteolytic modification (enzyme exists as a zymogen and requires proteolytic activation); Athelia rolfsii [Cohen 1986]
- proteolytic modification (enzyme exists chiefly in a zymogenic form. Endogenous activation of chitin synthase zymogen is observed over many days in preparations stored in glycerol, 33% w/v at -12°C and over many hours in preparations stored at 30°C The zymogen is preferentially retarded on the column matrices in comparison with the active enzyme); Candida albicans [Hardy 1983]
- proteolytic modification (enzyme exists in the zymogenic form and requires proteolytic activation); Amylomyces rouxii [Ruiz-Herrera 1977]
- proteolytic modification (enzyme is present in the cell in a zymogen form); Saccharomyces cerevisiae [Cabib 1987]
- proteolytic modification (enzyme probably exists as zymogen); Stomoxys calcitrans [Mayer 1980]
- proteolytic modification (following treatment with trypsin, the chitin synthase activity is increased by 6fold, indicating that most of the chitin synthase activity is zymogenic); Neocallimastix frontalis [Gay 1989]
- proteolytic modification (moderate degree of activation by trypsin); Mortierella pusilla, Mortierella candelabrum [Adjimani 1985]
- proteolytic modification (no significant activation by trypsin treatment); Artemia salina [Horst 1981]
- proteolytic modification (preincubation with trypsin results in approximately 4fold increase in activity); Botrytis cinerea [Causier 1994]
- proteolytic modification (pronase and proteinase K stimulates both Chs1 and Chs2. Proteinase B from Saccharomyces cerevisiae stimulates Chs1 and has no effect on Chs2, Staphylococcus V8 protease is the best activator of Chs2 in presence of Co2+, elicits little Mg2+-stimulatable activity); Saccharomyces cerevisiae [Sburlati 1986]
- proteolytic modification (proteolytic activation of CHS activity); Anopheles gambiae [Zhang 2013]
- proteolytic modification (several proteases, including trypsin and chymotrypsin activate chitin synthase 1 and 2. Chitin synthase 3 requires the presence of substrate during protease treatment in order to be activated to some extent); Saccharomyces cerevisiae [Valdivieso 1999]
- proteolytic modification (the activity of chitin synthase 3 is not potentated by controlled proteolysis); Exophiala dermatitidis [Wang 2002]
- proteolytic modification (trypsin activates); Apodachlya sp. [Huizar 1985]
- side-chain modification (prenylation of CSIII components is involved in proper subcellular localization of the enzyme, overview); Saccharomyces cerevisiae [Reyes 2007]

Variants:
- adults treated with dsRNA for TcCHS-B exhibit little or no chitin in their PM and die about 2 weeks after injection, none of the TcCHS-B-treated females oviposite, which is probably a secondary effect caused by starvation, overview; Tribolium castaneum [Arakane 2008]
- construction of a Chs2 mutant Chs2DELTAN222 lacking the N-terminal region; Saccharomyces cerevisiae [Martinez-Rucobo 2009]
- construction of a deletion mutant of isozyme CHS-1; Neurospora crassa [Fajardo-Somera 2015]
- construction of a deletion mutant of isozyme CHS-2; Neurospora crassa [Fajardo-Somera 2015]
- construction of a deletion mutant of isozyme CHS-3; Neurospora crassa [Fajardo-Somera 2015]
- construction of a deletion mutant of isozyme CHS-4; Neurospora crassa [Fajardo-Somera 2015]
- construction of a deletion mutant of isozyme CHS-5; Neurospora crassa [Fajardo-Somera 2015]
- construction of a deletion mutant of isozyme CHS-6; Neurospora crassa [Fajardo-Somera 2015]
- construction of deletion mutants of the 4 isozymes CHS1-CHS4, phenotypes, overview; Yarrowia lipolytica [Sheng 2013]
- construction of isozyme deficient mutant cells, analysis of chitin ghosts of chs mutant strains by shadow-cast transmission electron microscopy show that the long-chitin microfibrils are absent in chs8 mutants and the short-chitin rodlets are absent in chs3 mutants. The inferred site of chitin microfibril synthesis of these Chs enzymes is corroborated by their localization determined in Chsp-YFP-expressing strains, overview; Candida albicans [Lenardon 2007]
- construction of null mutants of CHS V isozyme, which shows srongly impaired vegetative growth and pathogenicity, CHS class V mutants do not develop macroscopically visible anthracnose disease symptoms and are nonpathogenic, phenotype, overview; Colletotrichum graminicola [Werner 2007]
- determination and analysis of the polymorphism patterns of the class II chitin synthase gene chs2, sequence tree, detailed overview; Paracoccidioides brasiliensis [Matute 2007]
- disruption of Spodoptera exigua larval development by silencing chitin synthase gene A with RNA interference, injection of synthesized dsRNA/siRNA into the 4th instar larvae, resulting in cuticles that are disordered and epithelial walls of larval trachea that do not expand uniformly in injected individuals, phenotype, overview; Spodoptera exigua [Chen 2008]
- disruption of the gene coding PdChsVII, which contains a short version of a myosin motor domain, has been achieved by using Agrobacterium tumefaciens strain AGL-1-mediated transformation, morphological changes and chitin content in Penicillium digitatum PdchsVII disruption strains, overview; Penicillium digitatum [Gandia 2014]
- expression of a 12 kDa Myo12p epitope located in the C-terminal end of the N-terminal myosin motorlike domain with a P-loop, and use for generation of antibodies; Exophiala dermatitidis [Abramczyk 2009a]
- expression of the central domain of chitin synthase isoform 3a, i.e. Spsa GntI Core, as inclusion bodies in Escherichia coli. The fragment does not show chitin synthase activity but shows specific binding for the substrate UDP-GlcNAc with a dissociation constant similar to the Michaelis constant, and a major contribution of the uracil moiety for recognition is confirmed; Botrytis cinerea [Magellan 2010]
- gene BmChsB RNA interfering analysis, overview; Bombyx mori [Zhuo 2014a]
- mutants of class I isozyme do not differ from the wild-type isozyme; Colletotrichum graminicola [Werner 2007]
- mutants of class III isozyme do not differ from the wild-type isozyme; Colletotrichum graminicola [Werner 2007]
- mutations in isoform CHS2 may suppress mutations in the C2 domain of INN1 protein, which is required for ingression. The dominant CHS2 alleles also suppress cytokinesis defects produced by lack of the Cyk3 protein; Saccharomyces cerevisiae [Devrekanli 2012]
- recombinant protein does not show in vitro activity; Saprolegnia monoica [Guerriero 2010]
- screening for mutations synthetically lethal with chs3 in the indicator strain ECY46-4-1B, the thin cell wall phenotype is caused by a mutation of the Cdc28-activating kinase CAK1 gene, phenotype, reduced or increased CSIII activity, overview; Saccharomyces cerevisiae [Schmidt 2008]
- targeted disrupted single DELTAchsVb and double DELTAchsVDELTAchsVb mutants are unable to infect and colonize tomato plants or grow invasively on tomato fruit tissue, the strains are hypersensitive to compounds that interfere with fungal cell wall assembly, produce lemon-like shaped conidia, and show swollen balloon-like structures in hyphal subapical regions, thickened walls, aberrant septa, and intrahyphal hyphae, phenotypes, overview; Fusarium oxysporum [Martin-Urdiroz 2008]
- the gene is disrupted through Agrobacterium tumefaciens-mediated transformation; Botrytis cinerea [Cui 2013]

References:
[Sburlati 1986] Sburlati, A.; Cabib, E. Chitin synthetase 2, a presumptive participant in septum formation in Saccharomyces cerevisiae (1986), J. Biol. Chem., 261, 15147-15152.
[Cohen 1986] Cohen, E.; Elster, I.; Chet, I. Properties and inhibition of Sclerotium rolfsii chitin synthetase (1986), Pestic. Sci., 17, 175-182.
[Huizar 1985] Huizar, H.E.; Aronson, J.M. Chitin synthase of Apodachlya (1985), Exp. Mycol., 9, 302-309.
[Selitrennikoff 1984] Selitrennikoff, C.P. Calcofluor white inhibits Neurospora chitin synthetase activity (1984), Exp. Mycol., 8, 269-272.
[Haenseler 1983] Haenseler, E.; Nyhlen, L.E.; Rast, D.M. Isolation and properties of chitin synthetase from Agaricus bisporus (1983), Exp. Mycol., 7, 17-30.
[Cohen 1982] Cohen, E.; Casida, J.E. Properties and inhibition of insect integumental chitin synthetase (1982), Pestic. Biochem. Physiol., 17, 301-306.
[Mayer 1980] Mayer, R.T.; Chen, A.C.; DeLoach, J.R. Characterization of a chitin synthase from the stable fly, Stomoxys calcitrans (1980), Insect Biochem., 10, 549-556.
[Cohen 1980] Cohen, E.; Casida, J.E. Properties of Tribolium gut chitin synthetase (1980), Pestic. Biochem. Physiol., 13, 121-128.
[Cabib 1987] Cabib, E.; Kang, M.S.; Au-Young, J. Chitin synthase from Saccharomyces cerevisiae (1987), Methods Enzymol., 138, 643-649.
[Pfefferle 1990] Pfefferle, W.; Anke, H.; Bross, M.; Steglich, W. Inhibition of solubilized chitin synthase by chlorinated aromatic compounds isolated from Mushroom cultures (1990), Agric. Biol. Chem., 54, 1381-1384.
[Gay 1989] Gay, L.; Hebraud, M.; Girard, V.; Fevre, M. Chitin synthase activity from Neocallimastix frontalis, an anaerobic rumen fungus (1989), J. Gen. Microbiol., 135, 279-283.
[Machida 1993] Machida, S.; Saito, M. Purification and characterization of membrane-bound chitin synthase (1993), J. Biol. Chem., 268, 1702-1707.
[Hardy 1983] Hardy, J.C.; Gooday, G.W. Stability and zymogenic nature of chitin synthase from Candida albicans (1983), Curr. Microbiol., 9, 51-54.
[Causier 1994] Causier, B.E.; Milling, R.J.; Foster, S.G.; Adams, D.J. Characterization of chitin synthase from Botrytis cinerea (1994), Microbiology, 140, 2199-2205.
[Ulane 1976] Ulane, R.E.; Cabib, E. The activating system of chitin synthetase from Saccharomyces cerevisiae. Purification and properties of the activating factor (1976), J. Biol. Chem., 251, 3367-3374.
[Ryder 1977] Ryder, N.S.; Peberdy, J.F. Chitin synthase in Aspergillus nidulans: properties and proteolytic activation (1977), J. Gen. Microbiol., 99, 69-76.
[Gooday 1975] Gooday, G.W.; de Rousset-Hall, A. Properties of chitin synthetase from Coprinus cinereus (1975), J. Gen. Microbiol., 89, 137-145.
[De Rousett-Hall 1975] De Rousett-Hall, A.; Gooday, G.W. A kinetic study of a solubilized chitin synthetase preparation from Coprinus cinereus (1975), J. Gen. Microbiol., 89, 146-154.
[Moore 1976] Moore, P.M.; Peberdy, J.F. A particulate chitin synthase from Aspergillus flavus Link: the properties, location, and levels of activity in mycelium and regenerating protoplast preparations (1976), Can. J. Microbiol., 22, 915-921.
[Duran 1978] Duran, A.; Cabib, E. Solubilization and partial purification of yeast chitin synthetase. Confirmation of the zymogenic nature of the enzyme (1978), J. Biol. Chem., 253, 4419-4425.
[Horst 1981] Horst, M.N. The biosynthesis of crustacean chitin by a microsomal enzyme from larval brine shrimp (1981), J. Biol. Chem., 256, 1412-1419.
[Manocha 1985] Manocha, M.S.; Begum, A. Properties of chitin synthase from mucoraceous hosts of a mycoparasite (1985), Can. J. Microbiol., 31, 6-12.
[Adjimani 1985] Adjimani, J.P.; Manocha, M.S. A comparative study of properties of chitin synthase from two Mortierella species (1985), Can. J. Microbiol., 31, 1035-1040.
[Orlean 1987] Orlean, P. Two chitin synthases in Saccharomyces cerevisiae (1987), J. Biol. Chem., 262, 5732-5739.
[Nung Jan 1974] Nung Jan, Y. Properties and cellular localization of chitin synthetase in Phycomyces blakesleeanus (1974), J. Biol. Chem., 249, 1973-1979.
[Ruiz-Herrera 1977] Ruiz-Herrera, J.; Lopez-Romero, E.; Bartnicki-Garcia, S. Properties of chitin synthetase in isolated chitosomes from yeast cells of Mucor rouxii (1977), J. Biol. Chem., 252, 3338-3343.
[Valdivieso 1999] Valdivieso, M.H.; Duran, A.; Roncero, C. Chitin synthases in yeast and fungi (1999), EXS, 87, 55-69.
[Tatsuno 1997] Tatsuno, K.; Yamada-Okabe, H.; Takagi, M.; Arisawa, M.; Sudoh, M. Properties of yeast expressed Aspergillus nidulans chitin synthase B which is essential for hyphal growth (1997), FEMS Microbiol. Lett., 149, 279-284.
[Uchida 1996] Uchida, Y.; Shimmi, O.; Sudoh, M.; Arisawa, M.; Yamada-Okabe, H. Characterization of chitin synthase 2 of Saccharomyces cerevisiae II: Both full size and processed enzymes are active for chitin synthesis (1996), J. Biochem., 119, 659-666.
[Wang 2002] Wang, Z.; Szaniszlo, P.J. Characterization of WdChs3p, a class III chitin synthase, of Wangiella (Exophiala) dermatitidis, overexpressed in Saccharomyces cerevisiae (2002), Med. Mycol., 40, 283-289.
[Kawasaki 2002] Kawasaki, T.; Tanaka, M.; Fujie, M.; Usami, S.; Sakai, K.; Yamada, T. Chitin synthesis in chlorovirus CVK2-infected Chlorella cells (2002), Virology, 302, 123-131.
[Harris 2000] Harris, M.T.; Lai, K.; Arnold, K.; Martinez, H.F.; Specht, C.A.; Fuhrman, J.A. Chitin synthase in the filarial parasite, Brugia malayi (2000), Mol. Biochem. Parasitol., 111, 351-362.
[Zimoch 2002] Zimoch, L.; Merzendorfer, H. Immunolocalization of chitin synthase in the tobacco hornworm (2002), Cell Tissue Res., 308, 287 -297.
[Rosa 2000] Rosa, F.; Sargent, T.D.; Rebbert, M.L.; et al. Insect chitin synthase cDNA sequence, gene organization and expression (2000), Eur. J. Biochem., 267, 6025-6043.
[Lee 2005] Lee, J.I.; Yu, Y.M.; Rho, Y.M.; Park, B.C.; Choi, J.H.; Park, H.M.; Maeng, P.J. Differential expression of the chsE gene encoding a chitin synthase of Aspergillus nidulans in response to developmental status and growth conditions (2005), FEMS Microbiol. Lett., 249, 121-129.
[Lee 2004] Lee, J.I.; Lee, M.Y.; Park, B.C.; Choi, J.H.; Park, H.M.; Maeng, P.J. Differential expression of the chitin synthase genes of Aspergillus nidulans, chsA, chsB and chsC, in response to developmental status and environmental factors (2004), Fungal Genet. Biol., 41, 635-646.
[Fanelli 2005] Fanelli, E.; Di Vito, M.; Jones, J.T.; De Giorgi, C. Analysis of chitin synthase function in a plant parasitic nematode, Meloidogyne artiellia, using RNAi (2005), Gene, 349, 87-95.
[Zimoch 2005] Zimoch, L.; Hogenkamp, D.G.; Kramer, K.J.; Muthukrishnan, S.; Merzendorfer, H. Regulation of chitin synthesis in the larval midgut of Manduca sexta (2005), Insect Biochem. Mol. Biol., 35, 515-527.
[Mio 1996] Mio, T.; Sudoh, M.; Satoh, Y.; Nakajima, T.; Arisawa, M.; Yamada-Okabe, H. Role of three chitin synthase genes in the growth of Candida albicans (1996), J. Bacteriol., 178, 2416-2419.
[Gow 1994] Gow, N.A.R.; Robbins, P.W.; Lester, J.W.; Brown, A.J.P.; Fonzi, W.A.; Chapman, T.; Kinsman, O.S. A hyphal-specific chitin synthase gene (CHS2) is not essential for growth, dimorphism, or virulence of Candida albicans (1994), Proc. Natl. Acad. Sci. USA, 91, 6126-6220.
[Ichinomiya 2005] Ichinomiya, M.; Yamada, E.; Yamashita, S.; Ohta, A.; Horiuchi, H. Class I and class II chitin synthases are involved in septum formation in the filamentous fungus Aspergillus nidulans (2005), Eukaryot. Cell, 4, 1125-1136.
[Ruiz-Herrera 2006] Ruiz-Herrera, J.; Xoconostle-Cazares, B.; Reynaga-Pena, C.G.; Leon-Ramirez, C.; Carabez-Trejo, A. Immunolocalization of chitin synthases in the phytopathogenic dimorphic fungus Ustilago maydis (2006), FEMS Yeast Res., 6, 999-1009.
[Merzendorfer 2006] Merzendorfer, H. Insect chitin synthases: a review (2006), J. Comp. Physiol. B, 176, 1-15.
[Takeshita 2006] Takeshita, N.; Yamashita, S.; Ohta, A.; Horiuchi, H. Aspergillus nidulans class V and VI chitin synthases CsmA and CsmB, each with a myosin motor-like domain, perform compensatory functions that are essential for hyphal tip growth (2006), Mol. Microbiol., 59, 1380-1394.
[Weber 2006] Weber, I.; Assmann, D.; Thines, E.; Steinberg, G. Polar localizing class V myosin chitin synthases are essential during early plant infection in the plant pathogenic fungus Ustilago maydis (2006), Plant Cell, 18, 225-242.
[Amnuaykanjanasin 2006] Amnuaykanjanasin, A.; Epstein, L. A class Vb chitin synthase in Colletotrichum graminicola is localized in the growing tips of multiple cell types, in nascent septa, and during septum conversion to an end wall after hyphal breakage (2006), Protoplasma, 227, 155-164.
[Martinez-Rucobo 2009] Martinez-Rucobo, F.W.; Eckhardt-Strelau, L.; Terwisscha van Scheltinga, A.C. Yeast chitin synthase 2 activity is modulated by proteolysis and phosphorylation (2009), Biochem. J., 417, 547-554.
[Chen 2008] Chen, X.; Tian, H.; Zou, L.; Tang, B.; Hu, J.; Zhang, W. Disruption of Spodoptera exigua larval development by silencing chitin synthase gene A with RNA interference (2008), Bull. Entomol. Res., 98, 613-619.
[Kumar 2008] Kumar, N.S.; Tang, B.; Chen, X.; Tian, H.; Zhang, W. Molecular cloning, expression pattern and comparative analysis of chitin synthase gene B in Spodoptera exigua (2008), Comp. Biochem. Physiol. B, 149, 447-453.
[Riquelme 2007] Riquelme, M.; Bartnicki-Garcia, S.; Gonzalez-Prieto, J.M.; Sanchez-Leon, E.; Verdin-Ramos, J.A.; Beltran-Aguilar, A.; Freitag, M. Spitzenkorper localization and intracellular traffic of green fluorescent protein-labeled CHS-3 and CHS-6 chitin synthases in living hyphae of Neurospora crassa (2007), Eukaryot. Cell, 6, 1853-1864.
[Martin-Urdiroz 2008] Martin-Urdiroz, M.; Roncero, M.I.; Gonzalez-Reyes, J.A.; Ruiz-Roldan, C. ChsVb, a class VII chitin synthase involved in septation, is critical for pathogenicity in Fusarium oxysporum (2008), Eukaryot. Cell, 7, 112-121.
[Schmidt 2008] Schmidt, M.; Drgon, T.; Bowers, B.; Cabib, E. Hyperpolarized growth of Saccharomyces cerevisiae cak1P212S and cla4 mutants weakens cell walls and renders cells dependent on chitin synthase 3 (2008), FEMS Yeast Res., 8, 362-373.
[Matute 2007] Matute, D.R.; Torres, I.P.; Salgado-Salazar, C.; Restrepo, A.; McEwen, J.G. Background selection at the chitin synthase II (chs2) locus in Paracoccidioides brasiliensis species complex (2007), Fungal Genet. Biol., 44, 357-367.
[Chen 2007] Chen, X.; Yang, X.; Senthil Kumar, N.; Tang, B.; Sun, X.; Qiu, X.; Hu, J.; Zhang, W. The class A chitin synthase gene of Spodoptera exigua: molecular cloning and expression patterns (2007), Insect Biochem. Mol. Biol., 37, 409-417.
[Arakane 2008] Arakane, Y.; Specht, C.A.; Kramer, K.J.; Muthukrishnan, S.; Beeman, R.W. Chitin synthases are required for survival, fecundity and egg hatch in the red flour beetle, Tribolium castaneum (2008), Insect Biochem. Mol. Biol., 38, 959-962.
[Reyes 2007] Reyes, A.; Sanz, M.; Duran, A.; Roncero, C. Chitin synthase III requires Chs4p-dependent translocation of Chs3p into the plasma membrane (2007), J. Cell Sci., 120, 1998-2009.
[Broehan 2007] Broehan, G.; Zimoch, L.; Wessels, A.; Ertas, B.; Merzendorfer, H. A chymotrypsin-like serine protease interacts with the chitin synthase from the midgut of the tobacco hornworm (2007), J. Exp. Biol., 210, 3636-3643.
[Lenardon 2007] Lenardon, M.D.; Whitton, R.K.; Munro, C.A.; Marshall, D.; Gow, N.A. Individual chitin synthase enzymes synthesize microfibrils of differing structure at specific locations in the Candida albicans cell wall (2007), Mol. Microbiol., 66, 1164-1173.
[Werner 2007] Werner, S.; Sugui, J.A.; Steinberg, G.; Deising, H.B. A chitin synthase with a myosin-like motor domain is essential for hyphal growth, appressorium differentiation, and pathogenicity of the maize anthracnose fungus Colletotrichum graminicola (2007), Mol. Plant Microbe Interact., 20, 1555-1567.
[Nishihara 2007a] Nishihara, M.; Watanabe, A.; Asada, Y. Isolation and characterization of the gene encoding a chitin synthase with a myosin motor-like domain from the edible basidiomycetous mushroom, Lentinula edodes, and its expression in the course of fruit-body formation (2007), Mycoscience, 48, 109-116.
[Nishihara 2007b] Nishihara, M.; Watanabe, A.; Asada, Y. Isolation, characterization, and expression analysis of a class IV chitin synthase gene from the edible basidiomycetous mushroom Pleurotus ostreatus (2007), Mycoscience, 48, 176-181.
[Fukuda 2009] Fukuda, K.; Yamada, K.; Deoka, K.; Yamashita, S.; Ohta, A.; Horiuchi, H. Class III chitin synthase ChsB of Aspergillus nidulans localizes at the sites of polarized cell wall synthesis and is required for conidial development (2009), Eukaryot. Cell, 8, 945-956.
[Abramczyk 2009a] Abramczyk, D.; Park, C.; Szaniszlo, P.J. Cytolocalization of the class V chitin synthase in the yeast, hyphal and sclerotic morphotypes of Wangiella (Exophiala) dermatitidis (2009), Fungal Genet. Biol., 46, 28-41.
[Maue 2009] Maue, L.; Meissner, D.; Merzendorfer, H. Purification of an active, oligomeric chitin synthase complex from the midgut of the tobacco hornworm (2009), Insect Biochem. Mol. Biol., 39, 654-659.
[Abramczyk 2009b] Abramczyk, D.; Szaniszlo, P.J. Immunoaffinity purification of the class V chitin synthase of Wangiella (Exophiala) dermatitidis (2009), Prep. Biochem. Biotechnol., 39, 277-288.
[Magellan 2010] Magellan, H.; Drujon, T.; Thellend, A.; Piffeteau, A.; Becker, H. Expression in E. coli and characterization of the catalytic domain of Botrytis cinerea chitin synthase (2010), BMC Res. Notes, 3, 299.
[Qu 2011] Qu, M.; Yang, Q. A novel alternative splicing site of class A chitin synthase from the insect Ostrinia furnacalis - gene organization, expression pattern and physiological significance (2011), Insect Biochem. Mol. Biol., 41, 923-931.
[Qu 2012] Qu, M.; Yang, Q. Physiological significance of alternatively spliced exon combinations of the single-copy gene class A chitin synthase in the insect Ostrinia furnacalis (Lepidoptera) (2012), Insect Mol. Biol., 21, 395-404.
[Devrekanli 2012] Devrekanli, A.; Foltman, M.; Roncero, C.; Sanchez-Diaz, A.; Labib, K. Inn1 and Cyk3 regulate chitin synthase during cytokinesis in budding yeasts (2012), J. Cell Sci., 125, 5453-5466.
[Broeker 2011] Broeker, K.; Fehser, S.; Tenberge, K.; Moerschbacher, B. Two class III chitin synthases specifically localized in appressoria and haustoria of Puccinia graminis f. sp. tritici (2011), Physiol. Mol. Plant Pathol., 76, 27-33.
[Guerriero 2010] Guerriero, G.; Avino, M.; Zhou, Q.; Fugelstad, J.; Clergeot, P.H.; Bulone, V. Chitin synthases from Saprolegnia are involved in tip growth and represent a potential target for anti-oomycete drugs (2010), PLoS Pathog., 6, e1001070.
[Zhuo 2014a] Zhuo, W.; Chu, F.; Kong, L.; Tao, H.; Sima, Y.; Xu, S. Chitin synthase B: a midgut-specific gene induced by insect hormones and involved in food intake in Bombyx mori larvae (2014), Arch. Insect Biochem. Physiol., 85, 36-47.
[Sheng 2013] Sheng, W.; Yamashita, S.; Ohta, A.; Horiuchi, H. Functional differentiation of chitin synthases in Yarrowia lipolytica (2013), Biosci. Biotechnol. Biochem., 77, 1275-1281.
[Cui 2013] Cui, Z.; Wang, Y.; Lei, N.; Wang, K.; Zhu, T. Botrytis cinerea chitin synthase BcChsVI is required for normal growth and pathogenicity (2013), Curr. Genet., 59, 119-128.
[Gandia 2014] Gandia, M.; Harries, E.; Marcos, J.F. The myosin motor domain-containing chitin synthase PdChsVII is required for development, cell wall integrity and virulence in the citrus postharvest pathogen Penicillium digitatum (2014), Fungal Genet. Biol., 67, 58-70.
[Fajardo-Somera 2015] Fajardo-Somera, R.A.; Joehnk, B.; Bayram, O.e.; Valerius, O.; Braus, G.H.; Riquelme, M. Dissecting the function of the different chitin synthases in vegetative growth and sexual development in Neurospora crassa (2015), Fungal Genet. Biol., 75, 30-45.
[Zhang 2013] Zhang, X.; Yan Zhu, K. Biochemical characterization of chitin synthase activity and inhibition in the African malaria mosquito, Anopheles gambiae (2013), Insect Sci., 20, 158-166.
[Zhuo 2014b] Zhuo, W.; Fang, Y.; Kong, L.; Li, X.; Sima, Y.; Xu, S. Chitin synthase A: a novel epidermal development regulation gene in the larvae of Bombyx mori (2014), Mol. Biol. Rep., 41, 4177-4186.
[Cheng 2019] Cheng, W.; Lin, M.; Qiu, M.; Kong, L.; Xu, Y.; Li, Y.; Wang, Y.; Ye, W.; Dong, S.; He, S.; Wang, Y. Chitin synthase is involved in vegetative growth, asexual reproduction and pathogenesis of Phytophthora capsici and Phytophthora sojae (2019), Environ. Microbiol., 21, 4537-4547 .
[Xu 2017] Xu, G.; Zhang, J.; Lyu, H.; Liu, J.; Ding, Y.; Feng, Q.; Song, Q.; Zheng, S. BmCHSA-2b, a Lepidoptera specific alternative splicing variant of epidermal chitin synthase, is required for pupal wing development in Bombyx mori (2017), Insect Biochem. Mol. Biol., 87, 117-126 .
[Thammahong 2017] Thammahong, A.; Caffrey-Card, A.K.; Dhingra, S.; Obar, J.J.; Cramer, R.A. Aspergillus fumigatus trehalose-regulatory subunit homolog moonlights to mediate cell wall homeostasis through modulation of chitin synthase activity (2017), mBio, 8, e00056-17 .
[Zhai 2017] Zhai, Y.; Fan, X.; Yin, Z.; Yue, X.; Men, X.; Zheng, L.; Zhang, W. Identification and functional analysis of chitin synthase A in oriental armyworm, Mythimna separata (2017), Proteomics, 17, 1700165 .
[Liu 2016] Liu, Z.; Zhang, X.; Liu, X.; Fu, C.; Han, X.; Yin, Y.; Ma, Z. The chitin synthase FgChs2 and other FgChss co-regulate vegetative development and virulence in F. graminearum (2016), Sci. Rep., 6, 34975 .
[Wang 2019] Wang, Z.; Yang, H.; Zhou, C.; Yang, W.J.; Jin, D.C.; Long, G.Y. Molecular cloning, expression, and functional analysis of the chitin synthase 1 gene and its two alternative splicing variants in the white-backed planthopper, Sogatella furcifera (Hemiptera Delphacidae) (2019), Sci. Rep., 9, 1087 .